Type: chemical
Organism: Homo sapiens

Targets:
- [this chemical] down-regulates PLK1 by chemical inhibition. Other

Regulator: TAK-960
Identifier: CID:53357478